Benzoyl Peroxide
Cricetinae, Comparative Toxicogenomics Database, MeSH D001585

Benzoyl Peroxide results in decreased activity of protein:
- GGT1 (PMID 1354260)
